A mathematical model (Arabidopsis thaliana)

Compartments: cell (size 1) GO:0005623

Species
- VENUS: initial 1; UniProt Q940U6 FLU; UniProt Q9XFM0 IAA28

Reactions
1. VENUSdecayduetoauxin (degradation): VENUS => (nothing)
   rate = p2 * VENUS / (p1_star * VENUS + qj_star)
   GO:0030163
2. VENUSdecayduetophotobleaching (degradation): VENUS => (nothing)
   rate = lambda_star * p2 * VENUS
   GO:0030163
3. VENUSproduction (production): (nothing) => VENUS
   rate = p2
   GO:0006412

Parameters
lambda_star = 0.52; p1_star = 0.056; p2 = 0.0053; qj_star = 0.16

This is band2 (SBML model, repository ICB-DCM/solverstudy).

Organism: Arabidopsis thaliana